Organism: Homo sapiens

## Subunits
Beta-1 adrenergic receptor (ADRB1, UniProt P08588). Beta-adrenergic receptors mediate the catecholamine- induced activation of adenylate cyclase through the action of G proteins. This receptor binds epinephrine and norepinephrine with approximately equal affinity
A-kinase anchor protein 5 (AKAP5, UniProt P24588). May anchor the PKA protein to cytoskeletal and/or organelle-associated proteins, targeting the signal carried by cAMP to specific intracellular effectors. Association with to the beta2-adrenergic receptor (beta2-AR) not only regulates beta2-AR signaling pathway, but also the activation by PKA by switching off the beta2-AR signaling cascade
cAMP-dependent protein kinase catalytic subunit beta (PRKACB, UniProt P22694), EC 2.7.11.11. Mediates cAMP-dependent signaling triggered by receptor binding to GPCRs. PKA activation regulates diverse cellular processes such as cell proliferation, the cell cycle, differentiation and regulation of microtubule dynamics, chromatin condensation and decondensation, nuclear envelope disassembly and reassembly, as well as regulation of intracellular transport mechanisms and ion flux. Regulates the abundance of compartmentalized pools of its regulatory subunits through phosphorylation of PJA2 which binds and ubiquitinates these subunits, leading to their subsequent proteolysis (PubMed:12420224, PubMed:21423175). Phosphorylates GPKOW which regulates its ability to bind RNA (PubMed:21880142).

Enzyme or complex: PRKAC-AKAP5-ADRB1 complex